MNXR114567: kanamycin-A:2-oxoglutarate aminotransferase

Reaction: 2-oxoglutarate + kanamycin A = 6'-Oxokanamycin X + 3 H(+) + L-glutamate
Mass and charge balanced.
Compounds:
- 2-oxoglutarate (MNXM1368744; chebi:16810), C5H4O5, charge -2, SMILES O=C([O-])CCC(=O)C(=O)[O-]
- kanamycin A (MNXM5195; chebi:58214), C18H40N4O11, charge 4, SMILES [NH3+]C[C@H]1O[C@H](O[C@H]2[C@H](O)[C@@H](O[C@H]3O[C@H](CO)[C@@H](O)[C@H]([NH3+])[C@H]3O)[C@H]([NH3+])C[C@@H]2[NH3+])[C@H](O)[C@@H](O)[C@@H]1O
- 6'-Oxokanamycin X (MNXM164365; chebi:190254), C18H33N3O12, charge 0, SMILES N[C@@H]1[C@@H](O)[C@@H](O[C@@H]2[C@@H](O)[C@H](O[C@H]3O[C@H](C=O)[C@@H](O)[C@H](O)[C@H]3O)[C@@H](N)C[C@H]2N)O[C@H](CO)[C@H]1O
- H(+) (MNXM1; mnx:PROTON), H, charge 1, SMILES [H+]
- L-glutamate (MNXM741173; chebi:29985), C5H8NO4, charge -1, SMILES [NH3+][C@@H](CCC(=O)[O-])C(=O)[O-]
EC numbers: 2.6.1.94 (2'-deamino-2'-hydroxyneamine transaminase)

The same reaction in each source database:
- KEGG R11269 (kanamycin-A:2-oxoglutarate aminotransferase): Kanamycin A + 2-Oxoglutarate <=> 6'-Oxokanamycin X + L-Glutamate
